L-seryl-tRNA(Thr) + H2O = tRNA(Thr) + L-serine
Rhea reaction RHEA:74219

Left side:
- L-seryl-tRNA(Thr): GENERIC:18346; reactive part 3'-(L-seryl)adenylyl group (CHEBI:78533)
- H2O [water]: CHEBI:15377; formula H2O, charge 0; SMILES O
Right side:
- tRNA(Thr): GENERIC:9670; reactive part AMP 3'-end residue (CHEBI:78442)
- L-serine [L-serine zwitterion]: CHEBI:33384; formula C3H7NO3, charge 0; SMILES [NH3+][C@@H](CO)C(=O)[O-]
Reaction SMILES (left to right): *P(=O)([O-])OC[C@H]1O[C@@H](N2C=NC3=C2N=CN=C3N)[C@H](O)[C@@H]1OC(=O)[C@@H](N)CO.[H]O[H]>>*P(=O)([O-])OC[C@H]1O[C@@H](N2C=NC3=C(N)N=CN=C32)[C@H](O)[C@@H]1O.[NH3+][C@@H](CO)C(=O)[O-]
Status: approved, chemically balanced.

Enzymes curated in Swiss-Prot (2 proteins, 2 organisms):
- Escherichia coli (strain K12): proXp-y, Multifunctional Ser/Thr-tRNA deacylase ProXp-y (P64483; physiological direction left-to-right; experimental; PMID:25918376)
- Escherichia coli O157:H7: proXp-y, Multifunctional Ser/Thr-tRNA deacylase ProXp-y (P64484; physiological direction left-to-right; by similarity)

Literature: PMID:25918376
